Regulon: RFG1 regulon
Species: Candida albicans SC5314
Database: YEASTRACT+
Systematic name: CR_02640W_A
Product: HMG domain-containing transcriptional repressor
Targets: 982 genes: 2 with DNA binding evidence, 982 with expression evidence, 2 with both
Sign: positive means that the factor raises the gene's expression

RT-PCR - wt vs mutant promoter sequence (direct evidence; PMID 20656914). Strain SC5314. Condition: Absence of doxycycline (pseudo-hyphal growth). Genes positively regulated (2):
ECE1, HWP1

Northern blot - wt vs TF mutant (indirect evidence; PMID 11259598). Strain SC5314. Condition: Lee's pH 6.8 mannitol medium. Genes positively regulated (3):
ECE1, HWP1, RBT1

Northern blot - wt vs TF mutant (indirect evidence; PMID 11259598). Strain SC5314. Condition: Control. Genes negatively regulated (4):
ECE1, HWP1, RBT1, RBT4

Microarray analysis - wt vs TF mutant (indirect evidence; PMID 15814840). Strain SC5314. Condition: Control. Genes positively regulated (4):
C2_03110W_A, CIS302, CAN1, SUC1

Microarray analysis - wt vs TF mutant (indirect evidence; PMID 15814840). Strain SC5314. Condition: Control. Genes negatively regulated (19):
C3_05880C_A, C3_07140C_A, C4_05180C_A, C6_03110C_A, CR_00290W_A, GAP5, HCM1, HGT14, KRE6, KRS1, MED14, MET1, MVD, NDT80, NSP1, RAD3, SNO1, TOP2, TUP1

Microarray analysis - wt vs TF mutant (indirect evidence; PMID 15814840). Strain SC5314. Condition: Serum 37oC. Genes negatively regulated (7):
C7_02660C_A, CDC10, DEF1, KIP4, PHR1, PRE10, SOD5

GFP - wt vs TF mutant (indirect evidence; PMID 17277173). Strain SC5314. Condition: Control. Genes negatively regulated (1):
ALS3

Microarray analysis - WT vs TF Deletion (indirect evidence; PMID 15814840). Strain CAF2-1. Condition: Grown under standard noninducing conditions: yeast extract-peptone-dextrose (YEPD) medium at 30°C. A saturated overnight culture was diluted to OD600 = 0.2 in 1 L of YEPD medium and allowed to grow at 30°C until OD600 ∼ 1.0. Transcription factor gene deletion. Genes positively regulated (573):
ACT1, AGE1, ALG8, AOX1, APL4, ARC18, ARP1, ARP8, ARR3, ASC1, ASH1, AUR1, AVT1, AVT4, BMT4, BMT5, BNA4, BUD21, C1_00810W_A, ORC6, C1_01040W_A, C1_01130W_A, C1_01150C_A, C1_01710W_A, NRI2,
C1_02000W_A, C1_02040C_A, C1_02380C_A, C1_02470W_A, RSC2, C1_03120W_A, SIP3, C1_03950C_A, C1_03960C_A, C1_04180W_A, C1_04700C_A, C1_04820C_A, C1_06070W_A, SKY1, C1_06120C_A, C1_06360W_A, C1_06390W_A, NAA20, C1_06670W_A, KIN28, C1_06920C_A, C1_07210C_A, C1_07220W_A, C1_07980C_A, C1_07990C_A,
C1_08150C_A, C1_08610C_A, C1_08730W_A, C1_09220W_A, EFR3, RFA3, C1_10080W_A, C1_10090C_A, C1_10360C_A, GPC1, C1_10520W_A, C1_10710C_A, C1_10840C_A, C1_10920W_A, C1_11300C_A, C1_11800C_A, C1_11850W_A, C1_11910W_A, C1_11920W_A, C1_12110C_A, POM1, C1_12250C_A, C1_12330W_A, C1_12400C_A, C1_12530C_A,
C1_12580W_A, C1_12630C_A, C1_12900W_A, CGA1, SMF13, C1_14200W_A, C1_14350W_A, C2_00420W_A, C2_00490W_A, C2_00640W_A, C2_00740C_A, C2_00760C_A, C2_01680C_A, C2_01860C_A, C2_02300W_A, C2_02490C_A, C2_02530W_A, C2_02550C_A, C2_03500W_A, C2_03800C_A, SNF6, C2_03970W_A, C2_04490W_A, C2_04620W_A, C2_04700C_A,
C2_04780W_A, C2_05130W_A, C2_05330C_A, C2_05590C_A, C2_05640W_A, SKY2, C2_06770W_A, C2_06800C_A, C2_07080C_A, C2_07370W_A, C2_07640W_A, C2_07920W_A, C2_08700C_A, IRF1, C2_08950W_A, C2_09100C_A, C2_09620W_A, C2_09670C_A, C2_09680W_A, C2_09960W_A, C2_09980W_A, C2_10600W_A, C2_10720C_A, C3_00170C_A, C3_00390W_A,
C3_00940W_A, C3_00950C_A, C3_01130C_A, C3_01950C_A, C3_02010C_A, C3_02330C_A, C3_02390W_A, C3_02620C_A, C3_02770C_A, C3_02790W_A, NSG2, C3_02910W_A, C3_02930W_A, C3_03080W_A, C3_04360W_A, C3_04420W_A, C3_04650W_A, C3_04970C_A, C3_05410W_A, C3_05860C_A, C3_06610W_A, C3_06690C_A, C3_06810W_A, C3_06920W_A, C3_07120W_A,
C3_07350W_A, C3_07430W_A, C3_07690C_A, C4_00390W_A, C4_00590C_A, C4_00680W_A, C4_00950C_A, SMF11, C4_01950W_A, C4_02110W_A, C4_02460W_A, C4_02580W_A, C4_02680C_A, AIF1, C4_03370C_A, C4_03680C_A, C4_03700W_A, C4_03770W_A, C4_04140W_A, C4_04160W_A, C4_04360W_A, C4_04660C_A, C4_04800W_A, C4_05390W_A, C4_05440C_A,
C4_05620C_A, C4_06140C_A, C4_06770W_A, C5_00380W_A, C5_00390C_A, C5_00840W_A, C5_00850C_A, C5_01070C_A, C5_01290C_A, C5_01300C_A, C5_02280C_A, C5_02390C_A, C5_02450W_A, C5_02510C_A, C5_02640W_A, C5_02680W_A, C5_02980C_A, SNU66, RUT1, C5_03560W_A, C5_03770C_A, C5_03830C_A, C5_03960W_A, C5_04360C_A, C5_04410C_A,
CSU57, C5_04900C_A, C5_05040W_A, C5_05210W_A, C5_05360C_A, C6_00080C_A, C6_00290W_A, GPX31, C6_00980C_A, C6_01360W_A, C6_01480W_A, C6_01780C_A, C6_02140W_A, C6_02180W_A, C6_02300C_A, C6_02310W_A, C6_02680W_A, C6_02940C_A, C6_03290W_A, C6_03360C_A, C6_03420W_A, PHO80, C6_03950C_A, C6_04320C_A, C6_04410C_A,
C7_00230W_A, C7_00270W_A, C7_00880C_A, C7_00920C_A, C7_01230C_A, C7_01510W_A, C7_01740C_A, C7_01930C_A, C7_02090C_A, C7_02120C_A, C7_02220C_A, C7_02250W_A, C7_02450W_A, C7_02530C_A, C7_03040W_A, C7_03200C_A, C7_03240W_A, C7_03370C_A, C7_03840W_A, C7_03970C_A, CAN2, CAS1, CBF1, CDC20, CDC27,
CDC34, CDC42, CDC50, CDC53, CDR1, CDR2, CFL2, CFL5, CHS5, CHS7, CHT2, CHT3, CMK1, CMK2, CPH2, CRG1, CRH12, CRZ2, CR_00160C_A, CR_00600C_A, CR_01530C_A, CR_02500W_A, CR_02770C_A, CR_03080C_A, CR_03120W_A,
TAF12L, CR_04020C_A, CR_04110W_A, CR_04280C_A, CR_04350C_A, CR_04450C_A, CR_04460C_A, CR_04490C_A, CR_04730W_A, CR_05200C_A, CR_05210W_A, MDM36, CR_05840W_A, CR_06230W_A, ICE2, CR_06780W_A, CR_07140C_A, CR_07190W_A, CR_07230W_A, CR_07340C_A, CR_07350W_A, CR_07460C_A, CR_07870W_A, CR_08050C_A, CR_08290W_A,
CR_08400C_A, CR_08440W_A, UBC9, SLP3, CR_09060W_A, CR_09090C_A, CR_09500C_A, CR_09580C_A, CR_10230W_A, CSA1, CTA1, CTA3, CTA6, CTA9, CTN1, CTR2, CWH43, CYC3, DAD3, DCK2, DED81, DIE2, DOA1, DPB4, DPP2,
DPP3, EAF6, ECM1, ECM22, ECM29, ELC1, ENG1, ERG251, ERG26, ERG28, ERG3, ERG4, ERO1, ERV29, ESP1, EXO70, FCR1, FCY2, FCY21, FET99, FGR22, FGR24, FGR41, FKH2, FLC2,
FOX2, FRP1, FRP6, FTR1, GAL1, GAL10, GAL4, GAL7, GAP2, GCD6, GDE1, GDH2, GEF2, GIG1, GIS2, GIT1, GIT3, GLY1, GNP1, GPX2, GYP7, HAC1, HAK1, HAP5, HET1,
HEX3, HGC1, HGT1, HGT10, HGT19, HGT6, HGT7, HGT8, HHF22, HHT2, HIR1, HMG1, HMO1, HMS1, HOL4, HRT2, HSK3, HSM3, HSP104, HSP78, HTA1, HYM1, HYR3, IFF8, IML2,
IPL1, IRO1, ISA2, ISN1, KCS1, KIS2, KNS1, KSP1, LYP1, LYS5, MAD2, MAE1, MAK32, MED15, MED21, MED3, MED7, MET18, MIG1, MNL1, MNN22, MOH1, MRPL19, MRPL27, MRS4,
MSN5, MSO1, MSS11, NBP35, NCE102, NOP8, NOT3, NOT4, NPL6, NPR1, NRG1, NUP49, NUP60, OCA6, OPI3, OPT1, OPT6, ORF298, OST1, PCL7, PDE1, PDE2, PEP8, PEX1, PEX12,
PEX4, PEX6, PGA18, PGA26, PGA37, PGA4, PGA49, PGA54, PGA61, PHO4, PHO87, PHO89, PIR1, PIR32, PKH2, PKH3, PLB3, PLC2, PMA1, PMT4, PMT6, PPH21, PRB1, PRR2, PSP1,
PSY2, PUP2, PUT1, RAD2, RAM2, RBF1, RBR3, RBT7, RCH1, RCY1, REG1, RFG1, RFX2, RGT1, RHD1, RHD3, RIB1, RIB3, RIM101, RIM13, RIM20, RLM1, RME1, RMT2, RNA1,
ROB1, RPL18, RPM2, RPN1, RPN10, RPN3, RPN4, RPT2, RTA2, RTS1, RVB2, SAL6, SCW4, SDS24, SEC2, SEC27, SEC5, SEC9, SFL2, SFP1, SKP1, SLA1, SMF12, SMF3, SNM1,
SPC19, SPO1, SRP101, SSN3, SSU72, SSY1, STE2, STP2, STT3, STV1, SUN41, SUT1, SYG1, SYS1, TAF19, TEM1, TIF11, TIP41, TPO3, TRY6, TVP18, UBC15, UBC8, UCF1, UEC1,
UGA32, UPC2, URA3, VAC8, VAM3, VCX1, VID21, VPH2, VPS28, VPS4, VTC4, WAL1, WHI3, WOR3, YCK2, YHB1, YHB5, YPS7, YPT52, YPT72, ZCF23, ZCF29, ZRT2

Microarray analysis - WT vs TF Deletion (indirect evidence; PMID 15814840). Strain CAF2-1. Condition: Grown under standard noninducing conditions: yeast extract-peptone-dextrose (YEPD) medium at 30°C. A saturated overnight culture was diluted to OD600 = 0.2 in 1 L of YEPD medium and allowed to grow at 30°C until OD600 ∼ 1.0. Transcription factor gene deletion. Genes negatively regulated (378):
ADE13, ADE2, ADE4, ADE5,7, AIP2, ALG5, ALS3, ALS5, ALS6, APC1, APN1, AQY1, ARC40, ARF3, ARG5,6, ATO9, BAT21, BDF1, BRG1, BUD16, C1_00100C_A, TRI1, C1_01630W_A, C1_03240W_A, C1_03360W_A,
C1_03460C_A, IFD1, C1_05380C_A, C1_05520W_A, C1_05750C_A, C1_06190C_A, C1_06250W_A, C1_08110W_A, C1_08900W_A, C1_09040C_A, C1_09430W_A, C1_09980C_A, C1_10350C_A, C1_11770C_A, C1_11860W_A, C1_12070C_A, C1_13560W_A, C1_13720W_A, C1_13770C_A, C1_14060W_A, C1_14450C_A, HMA1, C2_00190C_A, C2_00730C_A, C2_02090W_A,
C2_02390W_A, C2_03360W_A, C2_03410W_A, MNN42, C2_04400W_A, C2_05510C_A, ECS2, C2_07760W_A, C2_08020C_A, C2_09030W_A, C2_09870W_A, C2_10170C_A, C2_10200W_A, C2_10670W_A, C2_10860C_A, C3_00410C_A, C3_00420W_A, C3_00470W_A, C3_00660W_A, C3_01280W_A, C3_02210C_A, C3_03860W_A, C3_04540C_A, C3_05380W_A, C3_05450C_A,
C3_06110C_A, C3_06150W_A, C3_06260C_A, C3_06400C_A, C3_06410C_A, C3_06420C_A, C3_06740W_A, C3_06830C_A, C3_07170C_A, C4_00690C_A, C4_01560C_A, C4_02190C_A, C4_02780W_A, DNF3, C4_03560W_A, C4_04180C_A, C4_04230W_A, C4_04560C_A, C4_04760C_A, C4_04870C_A, NUM11, C4_06420W_A, C4_07130W_A, C4_07220C_A, C5_00260W_A,
C5_01350W_A, C5_01870W_A, C5_01960C_A, C5_02110W_A, BUD32, C5_03480C_A, C5_03550W_A, C5_03970W_A, C5_04340W_A, C5_05350W_A, C6_00090W_A, C6_01370W_A, C6_02090C_A, C6_02230W_A, C6_02380W_A, C6_02410W_A, C6_03320W_A, C6_03330C_A, C6_03430C_A, C6_03990C_A, C6_04140C_A, C7_00060C_A, C7_00210C_A, C7_00380W_A, C7_01570C_A,
C7_01660C_A, C7_01950W_A, C7_02350C_A, SDD3, C7_03830C_A, C7_04200C_A, CAS4, CCC1, CCC2, CCN1, CCT3, CDC28, CDC68, CDR3, CHS1, CHS4, CHS8, CKA1, CLA4, CLG1, CNH1, CPA2, CPP1, CPR6, CR_00230W_A,
VHR1, CR_01320C_A, CR_03470W_A, SEC63, CR_04120C_A, CR_04560C_A, CR_06040W_A, CR_06140W_A, CR_06500C_A, CR_06520C_A, CR_06770C_A, CR_07220C_A, CR_07310W_A, CR_08000C_A, CR_08640C_A, CR_09010C_A, CR_09930W_A, CR_10140W_A, CR_10400W_A, BPL1, CR_10730C_A, CSH1, CTA24, CTF18, CYP5,
CZF1, DAG7, DAL81, DLD1, DOG1, DOT1, DOT6, DPB2, DUN1, ECE1, ECM3, ECM331, EMP24, ENA21, ERG12, ERV25, FAA4, FAS1, FAS2, FAV2, FCR3, FET33, FGR51, FGR6-1, FGR6-4,
FUR4, GAC2, GCA1, GCA2, GCD1, GCN1, GCN20, GCN3, GCN4, GCS1, GCV2, GDB1, GDH3, GDI1, GFA1, GLE2, GLN3, GLO1, GLT1, GND1, GRE3, GRP2, GSC1, GUS1, GUT2,
GYP2, HEM2, HEM3, HOG1, HSL1, HWP1, HYS2, IFD6, IFH1, IFR1, IFR2, IHD1, ILS1, ILV2, ILV3, ILV6, INT1, IRR1, KAR9, KEX2, KOG1, KRE1, KTR4, LAC1, LYS21,
LYS22, LYS4, LYS9, MAK16, MCD1, MCM6, MCR1, MDS3, MET13, MET16, MNN1, MNN10, MNN14, MNN2, MNN23, MNN45, MNN9, MNT3, MPS1, MPT5, MSH2, MSH6, MTR10, MYO1, NAB3,
NCE103, NMA111, NOP1, NRM1, NUP, OPT2, OPT3, OPT8, ORC4, OYE32, PAN1, PCL1, PDI1, PDR17, PEL1, PFY1, PGA1, PGA12, PGA55, PGA59, PGM2, PHM5, PMC1, PMR1, PNG2,
POL2, POL30, PRO2, PRO3, PRP45, PST2, PTC2, PTP3, RAD1, RAD54, RAX2, RBT4, RDH54, REP1, RFA1, RFC5, RIM1, RIO2, RNR1, ROM2, RPA135, RPB7, RPO21, SAC1, SAC3,
SAM51, SAP4, SAP5, SAS2, SCS7, SEC21, SEC4, SEC62, SEC7, SEH1, SFU1, SHM2, SIR2, SIZ1, SLC1, SLF1, SMC6, SOL1, SPE1, SPO75, SPT23, SRB1, SSU81, STT4, SUA71,
SWD3, TCC1, TCP1, THR4, TIM21, TIM9, TNA1, TOM70, TRP1, TRP5, TRR1, UME6, URA2, URA6, UTP20, UTP5, WOR1, WOR4, XOG1, YBN5, YEA4, YOR1, YTA6, ZCF13, ZCF17,
ZCF21, ZCF39, ZWF1
